MNXR193574: reaction in the MetaNetX namespace

Reaction: UDP + alpha-D-Gal-(1->6)-alpha-D-Gal-(1->4)-alpha-D-GalNAc-(1->3)-alpha-D-GalNAc-diphospho-ditrans,octacis-undecaprenol + H(+) = UDP-alpha-D-galactose + alpha-D-Gal-(1->4)-alpha-D-GalNAc-(1->3)-alpha-D-GalNAc-diphospho-ditrans,octacis-undecaprenol
Mass and charge balanced.
Compounds:
- UDP (MNXM1102128; chebi:58223), C9H11N2O12P2, charge -3, SMILES O=C1C=CN([C@@H]2O[C@H](COP(=O)([O-])OP(=O)([O-])[O-])[C@@H](O)[C@H]2O)C(=O)N1
- alpha-D-Gal-(1->6)-alpha-D-Gal-(1->4)-alpha-D-GalNAc-(1->3)-alpha-D-GalNAc-diphospho-ditrans,octacis-undecaprenol (MNXM1132655; metacycM:CPD-23939), C83H136N2O27P2, charge -2, SMILES CC(=O)N[C@H]1[C@@H](O[C@H]2[C@@H](O)[C@@H](CO)O[C@H](OP(=O)([O-])OP(=O)([O-])OC/C=C(/C)CC/C=C(/C)CC/C=C(/C)CC/C=C(/C)CC/C=C(/C)CC/C=C(/C)CC/C=C(/C)CC/C=C(/C)CC/C=C(\C)CC/C=C(\C)CCC=C(C)C)[C@@H]2NC(C)=O)O[C@H](CO)[C@H](O[C@H]2O[C@H](CO[C@H]3O[C@H](CO)[C@H](O)[C@H](O)[C@H]3O)[C@H](O)[C@H](O)[C@H]2O)[C@@H]1O
- H(+) (MNXM1; mnx:PROTON), H, charge 1, SMILES [H+]
- UDP-alpha-D-galactose (MNXM1104754; chebi:66914), C15H22N2O17P2, charge -2, SMILES O=C1C=CN([C@@H]2O[C@H](COP(=O)([O-])OP(=O)([O-])O[C@H]3O[C@H](CO)[C@H](O)[C@H](O)[C@H]3O)[C@@H](O)[C@H]2O)C(=O)N1
- alpha-D-Gal-(1->4)-alpha-D-GalNAc-(1->3)-alpha-D-GalNAc-diphospho-ditrans,octacis-undecaprenol (MNXM1132654; metacycM:CPD-23938), C77H126N2O22P2, charge -2, SMILES CC(=O)N[C@H]1[C@@H](O[C@H]2[C@@H](O)[C@@H](CO)O[C@H](OP(=O)([O-])OP(=O)([O-])OC/C=C(/C)CC/C=C(/C)CC/C=C(/C)CC/C=C(/C)CC/C=C(/C)CC/C=C(/C)CC/C=C(/C)CC/C=C(/C)CC/C=C(\C)CC/C=C(\C)CCC=C(C)C)[C@@H]2NC(C)=O)O[C@H](CO)[C@H](O[C@H]2O[C@H](CO)[C@H](O)[C@H](O)[C@H]2O)[C@@H]1O
EC numbers: 2.4.1

The same reaction in each source database:
- MetaCyc RXN-21968: UDP-alpha-D-galactose + alpha-D-Gal-(1->4)-alpha-D-GalNAc-(1->3)-alpha-D-GalNAc-diphospho-ditrans,octacis-undecaprenol => UDP + alpha-D-Gal-(1->6)-alpha-D-Gal-(1->4)-alpha-D-GalNAc-(1->3)-alpha-D-GalNAc-diphospho-ditrans,octacis-undecaprenol + H+
